One subsystem of Haecon_GEMv05, a genome-scale metabolic model of Haemonchus contortus: 12 reactions and 9 genes.

1. MAR02259, EC 2.3.1.199
   H+ + heptadecanoyl-CoA + malonyl-CoA → 3-oxononadecanoyl-CoA + CO2 + CoA  (cytosol)
   Genes: V3C99_002801 or V3C99_007688 or V3C99_008382 or V3C99_008516 or V3C99_009904
   Evidence: PMID 10479480

2. MAR02260, EC 1.1.1.330
   3-oxononadecanoyl-CoA + H+ + NADPH → 3-hydroxynonadecanoyl-CoA + NADP+  (cytosol)
   Genes: V3C99_001435
   Evidence: PMID 10479480

3. MAR02261, EC 4.2.1.134
   3-hydroxynonadecanoyl-CoA → (2E)-nonadecenoyl-CoA + H2O  (cytosol)
   Genes: V3C99_000500 or V3C99_017723
   Evidence: PMID 10479480

4. MAR02262, EC 1.3.1.93
   (2E)-nonadecenoyl-CoA + H+ + NADPH → NADP+ + nonadecanoyl-CoA  (cytosol)
   Genes: V3C99_012046
   Evidence: PMID 10479480

5. MAR02263, EC 2.3.1.199
   H+ + malonyl-CoA + nonadecanoyl-CoA → 3-oxoheneicosanoyl-CoA + CO2 + CoA  (cytosol)
   Genes: V3C99_002801 or V3C99_007688 or V3C99_008382 or V3C99_008516 or V3C99_009904
   Evidence: PMID 10479480

6. MAR02264, EC 1.1.1.330
   3-oxoheneicosanoyl-CoA + H+ + NADPH → 3-hydroxyheneicosanoyl-CoA + NADP+  (cytosol)
   Genes: V3C99_001435
   Evidence: PMID 10479480

7. MAR02265, EC 4.2.1.134
   3-hydroxyheneicosanoyl-CoA → (2E)-heneicosenoyl-CoA + H2O  (cytosol)
   Genes: V3C99_000500 or V3C99_017723
   Evidence: PMID 10479480

8. MAR02266, EC 1.3.1.93
   (2E)-heneicosenoyl-CoA + H+ + NADPH → heneicosanoyl-CoA + NADP+  (cytosol)
   Genes: V3C99_012046
   Evidence: PMID 10479480

9. MAR02267, EC 2.3.1.199
   H+ + heneicosanoyl-CoA + malonyl-CoA → 3-oxotricosanoyl-CoA + CO2 + CoA  (cytosol)
   Genes: V3C99_002801 or V3C99_007688 or V3C99_008382 or V3C99_008516 or V3C99_009904
   Evidence: PMID 10479480

10. MAR02268, EC 1.1.1.330
   3-oxotricosanoyl-CoA + H+ + NADPH → 3-hydroxytricosanoyl-CoA + NADP+  (cytosol)
   Genes: V3C99_001435
   Evidence: PMID 10479480

11. MAR02269, EC 4.2.1.134
   3-hydroxytricosanoyl-CoA → (2E)-tricosenoyl-CoA + H2O  (cytosol)
   Genes: V3C99_000500 or V3C99_017723
   Evidence: PMID 10479480

12. MAR02270, EC 1.3.1.93
   (2E)-tricosenoyl-CoA + H+ + NADPH → NADP+ + tricosanoyl-CoA  (cytosol)
   Genes: V3C99_012046
   Evidence: PMID 10479480

Genes: V3C99_002801, V3C99_007688, V3C99_008382, V3C99_008516, V3C99_009904, V3C99_001435, V3C99_000500, V3C99_017723, V3C99_012046

Subsystem: Fatty acid elongation (odd-chain)